Pathway: biotin biosynthesis
Organism: Shigella boydii serotype 4 (strain Sb227)

Class: Cofactor biosynthesis

Member: 8-amino-7-oxononanoate synthase, gene bioF (SBO_0663), UniProt Q324B6, EC 2.3.1.47
  6-carboxyhexanoyl-[ACP] + L-alanine + H(+) = (8S)-8-amino-7-oxononanoate + holo-[ACP] + CO2 [RHEA:42288]
  Cofactors: pyridoxal 5'-phosphate
  Evidence for the pathway: by sequence model
Member: Pimeloyl-[acyl-carrier protein] methyl ester esterase, gene bioH (SBO_3402), UniProt Q31VM0, EC 3.1.1.85
  6-carboxyhexanoyl-[ACP] methyl ester + H2O = 6-carboxyhexanoyl-[ACP] + methanol + H(+) [RHEA:42700]
  Location: Cytoplasm
  Function: The physiological role of BioH is to remove the methyl group introduced by BioC when the pimeloyl moiety is complete. It allows to synthesize pimeloyl-ACP via the fatty acid synthetic pathway through the hydrolysis of the ester bonds of pimeloyl-ACP esters.
  Evidence for the pathway: by sequence model

Sub-pathway: biotin from 7,8-diaminononanoate
Step 2 of 2: Biotin synthase, gene bioB (SBO_0662), UniProt Q324B7, EC 2.8.1.6
  (4R,5S)-dethiobiotin + (sulfur carrier)-SH + 2 reduced [2Fe-2S]-[ferredoxin] + 2 S-adenosyl-L-methionine = (sulfur carrier)-H + biotin + 2 5'-deoxyadenosine + 2 L-methionine + 2 oxidized [2Fe-2S]-[ferredoxin] [RHEA:22060]
  Cofactors: [4Fe-4S] cluster, [2Fe-2S] cluster
  Evidence for the pathway: by sequence model
